Deferoxamine (cpd04273) in ModelSEED biochemistry

formula C25H49N6O8, charge 1, mass 561.0; SMILES CC(=O)N(O)CCCCCNC(=O)CCC(=O)N(O)CCCCCNC(=O)CCC(=O)N(O)CCCCC[NH3+]; InChIKey UBQYURCVBFRUQT-UHFFFAOYSA-O

Synonyms: deferoxamine mesylate; deferrioxamine B; desferal; desferrioxamine B

KEGG C06940; MetaCyc CPD-13592, CPD-3764, CPD-8951

Formed in:
- ATP + 2 3-[(5-aminopentyl)hydroxycarbamoyl] propanoate + N-(5-aminopentyl)-N-hydroxyacetamide <=> H2O + PPi + AMP + H+ + Deferoxamine (rxn21301)
Consumed in:
- Deferoxamine + Fe+3 <=> 3 H+ + ferrioxamine B (rxn60377)